EC 4.2.1.108: ectoine synthase (BRENDA) (part 1 of 2)
KEGG pathways: Glycine, serine and threonine metabolism; Microbial metabolism in diverse environments
MetaCyc pathways: ectoine biosynthesis; ectoine degradation

Protein in Sphingopyxis alaskensis: ectC (Q1GNW6) (i.e. Sphingomonas alaskensis) [Kobus 2015, Widderich 2016]
Natural substrates and products in Sphingopyxis alaskensis: (2S)-4-acetamido-2-aminobutanoate -> L-ectoine + H2O [Kobus 2015, Widderich 2016]
Substrates and products in Sphingopyxis alaskensis: (2S)-4-acetamido-2-aminobutanoate -> L-ectoine + H2O (i.e. N-gamma-acetyl-L-2,4-diaminobutanoate) [Widderich 2016]; EctC not only effectively converts its natural substrate N-gamma-acetyl-L-2,4-diaminobutyric acid into ectoine through a cyclocondensation reaction, but it can also use the isomer N-alpha-acetyl-L-2,4-diaminobutyric acid as its substrate, albeit with substantially reduced catalytic efficiency [Widderich 2016]; N-alpha-acetyl-L-2,4-diaminobutanoate -> L-ectoine + H2O [Widderich 2016]
Metals and ions in Sphingopyxis alaskensis: Fe2+ (required, activates 100fold at 1 mM) [Widderich 2016]; determination of metal content of recombinant SaEctC protein by ICP-MS. Zn2+ or Co2+ can only weakly substitute for Fe2+. No activation with Ni2+, Mn2+, Cu2+, and Fe3+ at 1 mM [Widderich 2016]
KM in Sphingopyxis alaskensis: Michaelis-Menten-kinetics [Widderich 2016]; 4.9 mM for (2S)-4-acetamido-2-aminobutanoate (pH 8.5, 15°C, recombinant enzyme) [Widderich 2016]; 25.4 mM for N-alpha-acetyl-L-2,4-diaminobutanoate (pH 8.5, 15°C, recombinant enzyme) [Widderich 2016]
kcat in Sphingopyxis alaskensis: 0.6 s-1 for N-alpha-acetyl-L-2,4-diaminobutanoate (pH 8.5, 15°C, recombinant enzyme) [Widderich 2016]; 7.2 s-1 for (2S)-4-acetamido-2-aminobutanoate (pH 8.5, 15°C, recombinant enzyme) [Widderich 2016]
kcat/KM in Sphingopyxis alaskensis: 0.02 mM-1 s-1 for N-alpha-acetyl-L-2,4-diaminobutanoate (pH 8.5, 15°C, recombinant enzyme) [Widderich 2016]; 1.47 mM-1 s-1 for (2S)-4-acetamido-2-aminobutanoate (pH 8.5, 15°C, recombinant enzyme) [Widderich 2016]
Function in Sphingopyxis alaskensis: evolution (ectoine biosynthetic genes (ectABC) are widely distributed in bacteria, ectoine synthase is a member of the cupin superfamily) [Kobus 2015]; physiological function (microorganisms that carry the ectoine biosynthetic genes (ectABC) make copious amounts of ectoine as a cell protectant in response to high-osmolarity challenges. Ectoine synthase (EctC) is the key enzyme for the production of this compatible solute and mediates the last step of ectoine biosynthesis. It catalyzes the ring closure of the cyclic ectoine molecule) [Kobus 2015]; evolution (the enzyme is a metal-containing member of the cupin superfamily. Cupins contain two conserved motifs: G(X)5HXH(X)3,4E(X)6G and G(X)5PXG(X)2H(X)3N (the letters in bold represent those residues that often coordinate the metal)) [Widderich 2016]; metabolism (synthesis of ectoine occurs from the intermediate metabolite L-aspartate-beta-semialdehyde and comprises the sequential activities of three enzymes: L-2,4-diaminobutyrate transaminase (EctB, EC 2.6.1.76), 2,4-diaminobutyrate acetyltransferase (EctA, EC 2.3.1.178), and ectoine synthase (EctC, EC 4.2.1.108)) [Widderich 2016]
Variants in Sphingopyxis alaskensis: C105A (site-directed mutagenesis, the mutant shows reduced activity compared to the wild-type enzyme) [Widderich 2016]; C105S (site-directed mutagenesis, the mutant shows reduced activity compared to the wild-type enzyme) [Widderich 2016]; D91A (site-directed mutagenesis, the mutant shows reduced activity compared to the wild-type enzyme) [Widderich 2016]; D91E (site-directed mutagenesis, the mutant shows similar activity as the wild-type enzyme) [Widderich 2016]; E115A (site-directed mutagenesis, the mutant shows reduced activity compared to the wild-type enzyme) [Widderich 2016]; E115D (site-directed mutagenesis, the mutant shows reduced activity compared to the wild-type enzyme) [Widderich 2016]; E57A (site-directed mutagenesis, the mutant shows reduced activity compared to the wild-type enzyme) [Widderich 2016]; E57D (site-directed mutagenesis, the mutant shows reduced activity compared to the wild-type enzyme) [Widderich 2016]; F107A (site-directed mutagenesis, the mutant shows reduced activity compared to the wild-type enzyme) [Widderich 2016]; F107W (site-directed mutagenesis, the mutant shows reduced activity compared to the wild-type enzyme) [Widderich 2016]; F107Y (site-directed mutagenesis, the mutant shows reduced activity compared to the wild-type enzyme) [Widderich 2016]; H117A (site-directed mutagenesis, the mutant shows reduced activity compared to the wild-type enzyme) [Widderich 2016]; H51A (site-directed mutagenesis, the mutant shows similar activity as the wild-type enzyme) [Widderich 2016]; H55A (site-directed mutagenesis, the mutant shows reduced activity compared to the wild-type enzyme) [Widderich 2016]; H93A (site-directed mutagenesis, the mutant shows reduced activity compared to the wild-type enzyme) [Widderich 2016]; H93N (site-directed mutagenesis, the mutant shows reduced activity compared to the wild-type enzyme) [Widderich 2016]; L87A (site-directed mutagenesis, the mutant shows reduced activity compared to the wild-type enzyme) [Widderich 2016]; structure-guided site-directed mutagenesis is used targeting amino acid residues that are evolutionarily highly conserved among the extended EctC protein family, including those forming the presumptive iron-binding site [Widderich 2016]; S23A (site-directed mutagenesis, the mutant shows reduced activity compared to the wild-type enzyme) [Widderich 2016]; T40A (site-directed mutagenesis, the mutant shows reduced activity compared to the wild-type enzyme) [Widderich 2016]
Variants in Sphingopyxis alaskensis: T41A (site-directed mutagenesis, the mutant shows similar activity as the wild-type enzyme) [Widderich 2016]; W21A (site-directed mutagenesis, the mutant shows reduced activity compared to the wild-type enzyme) [Widderich 2016]; Y52A (site-directed mutagenesis, the mutant shows reduced activity compared to the wild-type enzyme) [Widderich 2016]; Y85A (site-directed mutagenesis, the mutant shows reduced activity compared to the wild-type enzyme) [Widderich 2016]; Y85F (site-directed mutagenesis, the mutant shows reduced activity compared to the wild-type enzyme) [Widderich 2016]; Y85W (site-directed mutagenesis, the mutant shows reduced activity compared to the wild-type enzyme) [Widderich 2016]
Subunits in Sphingopyxis alaskensis: dimer [Kobus 2015, Widderich 2016]; overall structure of the open and semi-closed crystal structures of SaEctC, overview [Widderich 2016]
Molecular weight in Sphingopyxis alaskensis: 32700 Da (recombinant Strep II-tagged enzyme, gel filtration) [Kobus 2015]
pH optimum in Sphingopyxis alaskensis: 8.5 (recombinant enzyme) [Widderich 2016]
Temperature optimum in Sphingopyxis alaskensis: 15 °C (recombinant enzyme) [Widderich 2016]
Crystal structure in Sphingopyxis alaskensis: purified recombinant Strep II-tagged enzyme, sitting drop vapour diffusion method, mixing of 100 nl of 11 mg/ml enzyme solution with 100 nl of reservoir solution containing 0.05 M, calcium acetate, 0.1 M sodium acetate, pH 4.5, and 40% v/v 1,2-propanediol, and equilibration against 0.05 ml of reservoir solution, 12°C, ten weeks, X-ray diffraction structure determination and analysis at 1.0 A resolution, molecular replacement using the crystal structure of Zn2+-containing cupin RemF from Streptomyces resistomycificus (PDB ID 3ht1) as template [Kobus 2015]; purified recombinnat Strep II-tagged enzyme, sitting drop vapour diffusion method, mixing of 100 nl of 11 mg/ml enzyme solution with 100 nl of reservoir solution containing 0.05 M, calcium acetate, 0.1 M sodium acetate, pH 4.5, and 40% v/v 1,2-propanediol, and equilibration against 0.05 ml of reservoir solution, or mixing of 0.001 ml of enzyme solution with 0.001 ml of reservoir solution containing 20% w/v PEG 6000, 0.9 M lithium chloride, and 0.1 M citric acid, pH 5.0, 3-10 weeks, X-ray diffraction structure determination and analysis at 1.2 A resolution, modelling [Widderich 2016]
Cloning in Sphingopyxis alaskensis: gene ectC, recombinant expression of a codon-optimized version of C-terminall Strep II-tagged enzyme in Escherichia coli strain BL21 under control of the tet promoter, which in turn is controlled by the TetR repressor, the genetic expression system can be induced by adding anhydrotetracycline [Kobus 2015]; gene ectC, sequence comparisons, recombinant expression of a codon-optimized version of C-terminal Strep II-tagged enzyme in Escherichia coli strain BL21 from plasmid pNW12 under control of the tet promoter, which in turn is controlled by the TetR repressor, the genetic expression system can be induced by adding anhydrotetracycline, subcloning in Escherichia coli strain DH5alpha [Widderich 2016]
Purification in Sphingopyxis alaskensis: recombinant C-terminall Strep II-tagged enzyme from Escherichia coli by affinity chromatography and gel filtration to homogeneity [Kobus 2015]; recombinant C-terminal Strep II-tagged enzyme from Escherichia coli by affinity chromatography and gel filtration to homogeneity [Widderich 2016]
Names used in Sphingopyxis alaskensis: EctC [Kobus 2015, Widderich 2016]; L-ectoine synthase (UniProt) [Kobus 2015, Widderich 2016]; SaEctC [Kobus 2015, Widderich 2016]; (Sa)Ect [Widderich 2016]

Protein in Halomonas elongata: extremely halophilic eubacterium, strain DSM 2581 [Peters 1990]; formerly KS3 [Ono 1999]; formerly KS3, gene ectC [Nakayama 2000]; gene ectC [Witt 2011]
Natural substrates and products in Halomonas elongata: 4-N-acetyl-L-2,4-diaminobutanoate <=> L-ectoine + H2O (final step in L-ectoine biosynthesis, pathway overview, L-ectoine is the main compatible solute in the organism with a cytoplasmic concentration of 1-2 M) [Peters 1990]; 4-N-acetyl-L-2,4-diaminobutanoate -> L-ectoine + H2O (final step in L-ectoine biosynthesis, pathway overview) [Ono 1999]; 4-N-acetyl-L-2,4-diaminobutanoate -> L-ectoine + H2O (final step in L-ectoine biosynthesis, L-ectoine is the compatible solute in the cell) [Nakayama 2000]; N4-acetyl-L-2,4-diaminobutanoate <=> L-ectoine + H2O (an intramolecular condensation reaction) [Witt 2011]
Substrates and products in Halomonas elongata: 4-N-acetyl-L-2,4-diaminobutanoate <=> L-ectoine + H2O (i.e. 1,4,5,6-tetrahydro-2-methyl-4-pyrimidine carboxylic acid; product: NMR and thin layer chromatography product identification) [Peters 1990]; 4-N-acetyl-L-2,4-diaminobutanoate -> L-ectoine + H2O (i.e. 1,4,5,6-tetrahydro-2-methyl-4-pyrimidine carboxylic acid, circularization, L-ectoine as an effective osmoprotectant, the enzyme shows absolute substrate specificity, reversibility of the reaction is not detected but might be below detection range) [Ono 1999]; 4-N-acetyl-L-2,4-diaminobutanoate -> L-ectoine + H2O (i.e. 1,4,5,6-tetrahydro-2-methyl-4-pyrimidine carboxylic acid) [Nakayama 2000]; D,L-4,5-dihydro-2-methylimidazole-4-carboxylate + H2O <=> ? [Witt 2011]; L-glutamine <=> 5-amino-3,4-dihydro-2H-pyrrole-2-carboxylate + H2O [Witt 2011]; L-homoectoine + H2O <=> ? [Witt 2011]; ectoine synthase accepts more than one substrate and is a reversible enzyme able to catalyze both the intramolecular condensation into and the hydrolytic cleavage of cyclic amino acid derivatives. It forms 5-amino-3,4-dihydro-2H-pyrrole-2-carboxylate, ADPC, by cyclic condensation of glutamine in a reversible reaction. A number of ectoine derivatives, in particular 4,5-dihydro-2-methylimidazole-4-carboxylate and L-homoectoine, are also cleaved by ectoine synthase. Proposed reaction mechanism leading to L-ectoine and 5-amino-3,4-dihydro-2H-pyrrole-2-carboxylate, respectively, catalyzed by ectoine synthase, overview [Witt 2011]; N4-acetyl-L-2,4-diaminobutanoate <=> L-ectoine + H2O (an intramolecular condensation reaction; product: i.e. 1,4,5,6-tetrahydro-2-methyl-4-pyrimidine carboxylic acid, over 95% conversion by the recombinant ectoine synthase) [Witt 2011]
Metals and ions in Halomonas elongata: the enzyme is not affected by Mg2+, Ca2+, Mn2+, Li+, K+, and NH4+ [Ono 1999]; NaCl (required for activity, maximal activity at 0.5 M) [Ono 1999]
KM in Halomonas elongata: 8.4 mM for 4-N-acetyl-L-2,4-diaminobutanoate (pH 9.5, 15°C, in presence of 0.77 M NaCl) [Ono 1999]; 11 mM for 4-N-acetyl-L-2,4-diaminobutanoate (pH 9.5, 15°C, in presence of 0.05 M NaCl) [Ono 1999]; 0.0287 mM for L-homoectoine (recombinant enzyme, pH 8.5, 21°C) [Witt 2011]
Specific activity in Halomonas elongata: 16 µmol/min/mg (purified enzyme) [Ono 1999]; 0.16 µmol/min/mg (purified recombinant enzyme, substrate is 4,5-dihydro-2-methylimidazole-4-carboxylate, hydrolytic reaction, pH 8.5, 21°C) [Witt 2011]; 0.3 µmol/min/mg (purified recombinant enzyme, substrate is 5-amino-3,4-dihydro-2H-pyrrole-2-carboxylate, hydrolytic reaction, pH 8.5, 21°C) [Witt 2011]
Function in Halomonas elongata: malfunction (in Halomonas elongata mutant strains deficient in ectA, encoding L-2,4-diaminobutyric acid acetyltransferase, no ectoine synthesis is obeserved) [Witt 2011]; metabolism (ectoine synthase is involved in the biosynthetic pathway of L-ectoine and (S,S)-beta-hydroxyectoine, involvement of ectoine synthase in 5-amino-3,4-dihydro-2H-pyrrole-2-carboxylate biosynthesis in vitro) [Witt 2011]; physiological function (extraordinary protective properties of 5-amino-3,4-dihydro-2H-pyrrole-2-carboxylate produced by ectoine synthase) [Witt 2011]
Source tissue in Halomonas elongata: culture condition:glucose-grown cell [Peters 1990]
Variants in Halomonas elongata: expression in transgenic Nicotiana tabacum BY2 cells increases the osmotolerance and growth rate of the cells under hyperosmotic conditions [Nakayama 2000]; construction of enzyme-deficient strains by gene ectC inframe deletion though the splicing-by-overlap-extension PCR technique [Witt 2011]
Subunits in Halomonas elongata: x * 19000, SDS-PAGE [Ono 1999]; x * 16520, recombinant His-tagged enzyme, SDS-PAGE [Witt 2011]
Molecular weight in Halomonas elongata: 19000 Da (x * 19000, SDS-PAGE) [Ono 1999]; 35000 Da (gel filtration in presence of 2 M NaCl) [Ono 1999]; 16520 Da (x * 16520, recombinant His-tagged enzyme, SDS-PAGE) [Witt 2011]
pH optimum in Halomonas elongata: 9 (assay at) [Peters 1990]; 8.5-9 [Ono 1999]; 8.5 (assay at) [Witt 2011]
Temperature optimum in Halomonas elongata: 37 °C (assay at) [Peters 1990]; 10 °C (in presence of 0.05 M NaCl) [Ono 1999]; 15 °C (in presence of 0.77 M NaCl) [Ono 1999]; 30 °C (in presence of 3.0 M NaCl) [Ono 1999]; 21 °C (assay at) [Witt 2011]
Temperature range in Halomonas elongata: 30 °C (the temperature optimum shifts from 0°C to 30°C with increasing NaCl concentration) [Ono 1999]
pI in Halomonas elongata: 4.2-4.4 (isoelectric focusing) [Ono 1999]
Thermal stability in Halomonas elongata: 30 °C (the enzyme is quite stable below 30°C in presence of 2 M NaCl) [Ono 1999]
Stability in Halomonas elongata: NaCl stabilizes the enzyme at above 2 M [Ono 1999]
Cloning in Halomonas elongata: functional expression in transgenic Nicotiana tabaccum BY2 cells using the Agrobacterium tumefaciens infection system [Nakayama 2000]; expression of His6-tagged ectoine synthase in Escherichia coli strain BL21(DE3) [Witt 2011]
Purification in Halomonas elongata: native enzyme by ammonium sulfate fractionation, hydrophobic interaction chromatography, ultrafiltration, and hydroxylapatite chromatography, in presence of 1 mM L-2,4-diaminobutanoate and over 2 M NaCl to homogeneity [Ono 1999]; recombinant His6-tagged ectoine synthase from Escherichia coli strain BL21(DE3) by nickel affinity chromatography [Witt 2011]
Names used in Halomonas elongata: EctC [Witt 2011]

Protein in Methylotuvimicrobium alcaliphilum: ectC (Q4JQJ3) (ectABCask gene cluster sequence; 20Z, obligate methanotroph, gene ectC) [Reshetnikov 2006]; ectC (B2CKS1) (i.e. Methylobacter alcaliphilus, gene ectC) [Reshetnikov 2011]
Natural substrates and products in Methylotuvimicrobium alcaliphilum: 4-N-acetyl-L-2,4-diaminobutanoate -> L-ectoine + H2O (final step in L-ectoine biosynthesis, pathway overview) [Reshetnikov 2006]
Substrates and products in Methylotuvimicrobium alcaliphilum: 4-N-acetyl-L-2,4-diaminobutanoate <=> L-ectoine + H2O (i.e. 1,4,5,6-tetrahydro-2-methyl-4-pyrimidine carboxylic acid; product: NMR product identification) [Reshetnikov 2006]
Metals and ions in Methylotuvimicrobium alcaliphilum: NaCl (required for activity) [Reshetnikov 2006]
Activators (+) in Methylotuvimicrobium alcaliphilum: enzyme expression is 12fold induced by NaCl at 1 M [Reshetnikov 2006]
Function in Methylotuvimicrobium alcaliphilum: metabolism (the enzyme is involved in ectoine biosynthesis) [Reshetnikov 2011]
Source tissue in Methylotuvimicrobium alcaliphilum: cells are grown in an atmosphere of air-methane 1:1 in 1 M NaCl [Reshetnikov 2006]
pH optimum in Methylotuvimicrobium alcaliphilum: 8.5 (assay at) [Reshetnikov 2006]
Temperature optimum in Methylotuvimicrobium alcaliphilum: 20 °C (assay at) [Reshetnikov 2006]
Cloning in Methylotuvimicrobium alcaliphilum: gene ectC located in the singel operon ectABCask, DNA sequence determination and analysis, genetic organization, expression in Escherichia coli strain X1-Blue [Reshetnikov 2006]; gene ectC, DNA and amino acid sequence determination and analysis, phylogenetic analysis and genetic organization [Reshetnikov 2011]
Names used in Methylotuvimicrobium alcaliphilum: EctC [Reshetnikov 2006]

Protein in Halalkalibacterium halodurans: ectC (A5A5G3) [Rajan 2008a]; ectC (A5A5G3) (the ectABC gene cluster expressed in Escherichia coli M15 (pREP4)) [Rajan 2008b]
Natural substrates and products in Halalkalibacterium halodurans: N4-acetyl-L-2,4-diaminobutyrate -> 2-methyl-1,4,5,6-tetrahydropyrimidine-4-carboxylic acid + H2O [Rajan 2008a, Rajan 2008b]; N4-acetyl-L-2,4-diaminobutyrate -> L-ectoine + H2O [Rajan 2008a, Rajan 2008b]
Molecular weight in Halalkalibacterium halodurans: 15000 Da (SDS-PAGE, calculated) [Rajan 2008a, Rajan 2008b]
pI in Halalkalibacterium halodurans: 4.93 (calculated) [Rajan 2008a, Rajan 2008b]
Cloning in Halalkalibacterium halodurans: strain TCJAR021, expression in Escherichia coli M15 (pREP4) [Rajan 2008a]; the ectABC gene cluster is expressed in Escherichia coli M15 (pREP4) by vector pQE30 [Rajan 2008b]
Application in Halalkalibacterium halodurans: industry (the engineered Escherichia coli strain has potential industrial application since it produces ectoine at high rates and can avoid the complex down streaming process associated with the conventional bioprocess) [Rajan 2008a]; biotechnology (ectoine has importance in dermopharmacy as anti ageing agents in skin creams, as components of shampoo, for oral care and as adjuvants for vaccines) [Rajan 2008b]
Names used in Halalkalibacterium halodurans: ectoine synthase [Rajan 2008a, Rajan 2008b]

Protein in Sporosarcina pasteurii: ectC (Q9AP33) (strain DSM 33, gene ectC encoded in the ectABC gene cluster) [Kuhlmann 2002]
Natural substrates and products in Sporosarcina pasteurii: 4-N-acetyl-L-2,4-diaminobutanoate -> L-ectoine + H2O (final step in L-ectoine biosynthesis, L-ectoine acts as an osmoprotectant) [Kuhlmann 2002]; phylogenetic analysis [Kuhlmann 2002]
Substrates and products in Sporosarcina pasteurii: 4-N-acetyl-L-2,4-diaminobutanoate -> L-ectoine + H2O (i.e. 1,4,5,6-tetrahydro-2-methyl-4-pyrimidine carboxylic acid; product: NMR identification) [Kuhlmann 2002]
Metals and ions in Sporosarcina pasteurii: NaCl (required for activity) [Kuhlmann 2002]
Activators (+) in Sporosarcina pasteurii: high osmolarity induces the enzyme expression, requirements [Kuhlmann 2002]
Cloning in Sporosarcina pasteurii: gene ectC, encoded in the ectABC gene cluster, sequence determination and analysis, phylogenetic analysis, DNA sequence comparison, expression in Escherichia coli [Kuhlmann 2002]

Protein in Marinococcus halophilus: ectC (O06061) (gene ectC) [Louis 1997]
Natural substrates and products in Marinococcus halophilus: 4-N-acetyl-L-2,4-diaminobutanoate -> L-ectoine + H2O (final step in L-ectoine biosynthesis, pathway overview) [Louis 1997]; the enzyme is osmoregulated in response to medium salinity allowing the organism to live in environments with high concentration of osmolytes [Louis 1997]
Substrates and products in Marinococcus halophilus: 4-N-acetyl-L-2,4-diaminobutanoate -> L-ectoine + H2O (i.e. 1,4,5,6-tetrahydro-2-methyl-4-pyrimidine carboxylic acid) [Louis 1997]
Activators (+) in Marinococcus halophilus: high salinity/osmolarity of the medium induces enzyme expression [Louis 1997]
Cloning in Marinococcus halophilus: gene ectC, DNA and amino acid sequence determination and analysis, genetic mapping and organization, functional expression in Escherichia coli, the recombinant enzyme expression is osmoregulated in response to medium salinity in Escherichia coli [Louis 1997]
Application in Marinococcus halophilus: biotechnology (inducible recombinant enzyme expression in Escherichia coli confers the capability to grow on high concentration of osmolytes by increasing the osmotolerance via L-ectoine production) [Louis 1997]

Protein in Alkalihalobacillus clausii: studied in [Anburajan 2019]
Function in Alkalihalobacillus clausii: evolution (phylogenetic analysis of nucleotides and amino acids reveals that the ectA, B and C sequences of Bacillus clausii NIOT-DSB04 were conserved in many eubacteria) [Anburajan 2019]; metabolism (the enzyme is involved in ectoine biosynthesis. Ectoine is a compatible solute, serves as a protective compound in many halophilic eubacterial cells under stress) [Anburajan 2019]
pH optimum in Alkalihalobacillus clausii: 9.5 (assay at) [Anburajan 2019]
Temperature optimum in Alkalihalobacillus clausii: 20 °C (assay at) [Anburajan 2019]
Cloning in Alkalihalobacillus clausii: cloned into the expression vector pQE30 with a 6His-tag and expressed in Escherichia coli JM109 M15 cells [Anburajan 2019]
Names used in Alkalihalobacillus clausii: EctC [Anburajan 2019]

Protein in Halorhodospira halochloris: extremely halophilic eubacterium, strain DSM 1059 [Peters 1990]
Natural substrates and products in Halorhodospira halochloris: 4-N-acetyl-L-2,4-diaminobutanoate <=> L-ectoine + H2O (final step in L-ectoine biosynthesis, pathway overview) [Peters 1990]
Substrates and products in Halorhodospira halochloris: 4-N-acetyl-L-2,4-diaminobutanoate <=> L-ectoine + H2O (i.e. 1,4,5,6-tetrahydro-2-methyl-4-pyrimidine carboxylic acid; product: NMR and TLC product identification) [Peters 1990]
Source tissue in Halorhodospira halochloris: cell culture (photosynthetically grown cells) [Peters 1990]
pH optimum in Halorhodospira halochloris: 9 (assay at) [Peters 1990]
Temperature optimum in Halorhodospira halochloris: 37 °C (assay at) [Peters 1990]

Protein in Halomonas elongata OUT30018: formerly KS3 [Ono 1999]; formerly KS3, gene ectC [Nakayama 2000]
Natural substrates and products in Halomonas elongata OUT30018: 4-N-acetyl-L-2,4-diaminobutanoate -> L-ectoine + H2O (final step in L-ectoine biosynthesis, pathway overview) [Ono 1999]; 4-N-acetyl-L-2,4-diaminobutanoate -> L-ectoine + H2O (final step in L-ectoine biosynthesis, L-ectoine is the compatible solute in the cell) [Nakayama 2000]
Substrates and products in Halomonas elongata OUT30018: 4-N-acetyl-L-2,4-diaminobutanoate -> L-ectoine + H2O (i.e. 1,4,5,6-tetrahydro-2-methyl-4-pyrimidine carboxylic acid, circularization, L-ectoine as an effective osmoprotectant, the enzyme shows absolute substrate specificity, reversibility of the reaction is not detected but might be below detection range) [Ono 1999]; 4-N-acetyl-L-2,4-diaminobutanoate -> L-ectoine + H2O (i.e. 1,4,5,6-tetrahydro-2-methyl-4-pyrimidine carboxylic acid) [Nakayama 2000]

Protein in Chromohalobacter salexigens: ectC (Q9ZEU6) (formerly Halomonas elongata, strain DSM 3043, gene ectC encoded in the ectABC gene cluster) [Kuhlmann 2002]
Natural substrates and products in Chromohalobacter salexigens: 4-N-acetyl-L-2,4-diaminobutanoate -> L-ectoine + H2O (final step in L-ectoine biosynthesis, L-ectoine acts as an osmoprotectant) [Kuhlmann 2002]; phylogenetic analysis [Kuhlmann 2002]
Substrates and products in Chromohalobacter salexigens: 4-N-acetyl-L-2,4-diaminobutanoate -> L-ectoine + H2O (i.e. 1,4,5,6-tetrahydro-2-methyl-4-pyrimidine carboxylic acid; product: NMR product identification) [Kuhlmann 2002]
Activators (+) in Chromohalobacter salexigens: high osmolarity induces the enzyme expression, requirements [Kuhlmann 2002]
Cloning in Chromohalobacter salexigens: gene ectC encoded in the ectABC gene cluster, functional expression in Escherichia coli [Kuhlmann 2002]

Protein in Halomonas elongata DSM 2581: gene ectC [Witt 2011]
Natural substrates and products in Halomonas elongata DSM 2581: N4-acetyl-L-2,4-diaminobutanoate <=> L-ectoine + H2O (an intramolecular condensation reaction) [Witt 2011]
Substrates and products in Halomonas elongata DSM 2581: D,L-4,5-dihydro-2-methylimidazole-4-carboxylate + H2O <=> ? [Witt 2011]; L-glutamine <=> 5-amino-3,4-dihydro-2H-pyrrole-2-carboxylate + H2O [Witt 2011]; ectoine synthase accepts more than one substrate and is a reversible enzyme able to catalyze both the intramolecular condensation into and the hydrolytic cleavage of cyclic amino acid derivatives. It forms 5-amino-3,4-dihydro-2H-pyrrole-2-carboxylate, ADPC, by cyclic condensation of glutamine in a reversible reaction. A number of ectoine derivatives, in particular 4,5-dihydro-2-methylimidazole-4-carboxylate and L-homoectoine, are also cleaved by ectoine synthase. Proposed reaction mechanism leading to L-ectoine and 5-amino-3,4-dihydro-2H-pyrrole-2-carboxylate, respectively, catalyzed by ectoine synthase, overview [Witt 2011]; N4-acetyl-L-2,4-diaminobutanoate <=> L-ectoine + H2O (an intramolecular condensation reaction; product: i.e. 1,4,5,6-tetrahydro-2-methyl-4-pyrimidine carboxylic acid, over 95% conversion by the recombinant ectoine synthase) [Witt 2011]

Protein in Alkalihalobacillus alcalophilus: strain DSM 485 [Kuhlmann 2002]
Natural substrates and products in Alkalihalobacillus alcalophilus: 4-N-acetyl-L-2,4-diaminobutanoate -> L-ectoine + H2O (final step in L-ectoine biosynthesis, L-ectoine acts as an osmoprotectant) [Kuhlmann 2002]; phylogenetic analysis [Kuhlmann 2002]
Substrates and products in Alkalihalobacillus alcalophilus: 4-N-acetyl-L-2,4-diaminobutanoate -> L-ectoine + H2O (i.e. 1,4,5,6-tetrahydro-2-methyl-4-pyrimidine carboxylic acid; product: NMR product identification) [Kuhlmann 2002]
Activators (+) in Alkalihalobacillus alcalophilus: high osmolarity induces the enzyme expression, requirements [Kuhlmann 2002]

Protein in Sporosarcina psychrophila: formerly Bacillus psychrophilus, strain DSM 3 [Kuhlmann 2002]
Natural substrates and products in Sporosarcina psychrophila: 4-N-acetyl-L-2,4-diaminobutanoate -> L-ectoine + H2O (final step in L-ectoine biosynthesis, L-ectoine acts as an osmoprotectant) [Kuhlmann 2002]; phylogenetic analysis [Kuhlmann 2002]
Substrates and products in Sporosarcina psychrophila: 4-N-acetyl-L-2,4-diaminobutanoate -> L-ectoine + H2O (i.e. 1,4,5,6-tetrahydro-2-methyl-4-pyrimidine carboxylic acid; product: NMR identification) [Kuhlmann 2002]
Activators (+) in Sporosarcina psychrophila: high osmolarity induces the enzyme expression, requirements [Kuhlmann 2002]

Protein in Virgibacillus pantothenticus: formerl Bacillus pantothenticus, strain DSM 26 [Kuhlmann 2002]
Natural substrates and products in Virgibacillus pantothenticus: 4-N-acetyl-L-2,4-diaminobutanoate -> L-ectoine + H2O (final step in L-ectoine biosynthesis, L-ectoine acts as an osmoprotectant) [Kuhlmann 2002]; phylogenetic analysis [Kuhlmann 2002]
Substrates and products in Virgibacillus pantothenticus: 4-N-acetyl-L-2,4-diaminobutanoate -> L-ectoine + H2O (i.e. 1,4,5,6-tetrahydro-2-methyl-4-pyrimidine carboxylic acid; product: NMR product identification) [Kuhlmann 2002]
Activators (+) in Virgibacillus pantothenticus: high osmolarity induces the enzyme expression, requirements [Kuhlmann 2002]

References:
[Peters 1990] Peters, P.; Galinski, E.A.; Trüper, H.G. The biosynthesis of ectoine (1990), FEMS Microbiol. Lett., 71, 157-162.
[Ono 1999] Ono, H.; Sawada, K.; Khunajakr, N.; Tao, T.; Yamamoto, M.; Hiramoto, M.; Shinmyo, A.; Takano, M.; Murooka, Y. Characterization of biosynthetic enzymes for ectoine as a compatible solute in a moderately halophilic eubacterium, Halomonas elongata (1999), J. Bacteriol., 181, 91-99.
[Kuhlmann 2002] Kuhlmann, A.U.; Bremer, E. Osmotically regulated synthesis of the compatible solute ectoine in Bacillus pasteurii and related Bacillus spp. (2002), Appl. Environ. Microbiol., 68, 772-783.
[Reshetnikov 2006] Reshetnikov, A.S.; Khmelenina, V.N.; Trotsenko, Y.A. Characterization of the ectoine biosynthesis genes of haloalkalotolerant obligate methanotroph "Methylomicrobium alcaliphilum 20Z" (2006), Arch. Microbiol., 184, 286-297.
[Louis 1997] Louis, P.; Galinski, E.A. Characterization of genes for the biosynthesis of the compatible solute ectoine from Marinococcus halophilus and osmoregulated expression in Escherichia coli (1997), Microbiology, 143, 1141-1149.
[Nakayama 2000] Nakayama, H.; Yoshida, K.; Ono, H.; Murooka, Y.; Shinmyo, A. Ectoine, the compatible solute of Halomonas elongata, confers hyperosmotic tolerance in cultured tobacco cells (2000), Plant Physiol., 122, 1239-1247.
[Rajan 2008a] Rajan, L.A.; Joseph, T.C.; Thampuran, N.; James, R.; Chinnusamy, V.; Bansal, K.C. Characterization and phylogenetic analysis of ectoine biosynthesis genes from Bacillus halodurans (2008), Arch. Microbiol., 190, 481-487.
[Rajan 2008b] Rajan, L.A.; Joseph, T.C.; Thampuran, N.; James, R.; Kumar, K.A.; Viswanathan, C.; Bansal, K.C. Cloning and heterologous expression of ectoine biosynthesis genes from Bacillus halodurans in Escherichia coli (2008), Biotechnol. Lett., 30, 1403-1407.
[Witt 2011] Witt, E.M.; Davies, N.W.; Galinski, E.A. Unexpected property of ectoine synthase and its application for synthesis of the engineered compatible solute ADPC (2011), Appl. Microbiol. Biotechnol., 91, 113-122.
[Reshetnikov 2011] Reshetnikov, A.S.; Khmelenina, V.N.; Mustakhimov, I.I.; Kalyuzhnaya, M.; Lidstrom, M.; Trotsenko, Y.A. Diversity and phylogeny of the ectoine biosynthesis genes in aerobic, moderately halophilic methylotrophic bacteria (2011), Extremophiles, 15, 653-663.
[Kobus 2015] Kobus, S.; Widderich, N.; Hoeppner, A.; Bremer, E.; Smits, S. Overproduction, crystallization and X-ray diffraction data analysis of ectoine synthase from the cold-adapted marine bacterium Sphingopyxis alaskensis (2015), Acta Crystallogr. Sect. F, 71, 1027-1032 .
[Widderich 2016] Widderich, N.; Kobus, S.; Hoeppner, A.; Riclea, R.; Seubert, A.; Dickschat, J.S.; Heider, J.; Smits, S.H.; Bremer, E. Biochemistry and crystal structure of ectoine synthase a metal-containing member of the cupin superfamily (2016), PLoS ONE, 11, e0151285 .
[Anburajan 2019] Anburajan, L.; Meena, B.; Vinithkumar, N.; Kirubagaran, R.; Dharani, G. Functional characterization of a major compatible solute in Deep Sea halophilic eubacteria of active volcanic Barren Island, Andaman and Nicobar Islands, India (2019), Infect. Genet. Evol., 73, 261-265 .